XJB-5-131
Mus musculus, Comparative Toxicogenomics Database, MeSH C523959

Effects on cell and tissue processes:
- XJB-5-131 inhibits the reaction [tert-Butylhydroperoxide results in increased necrotic cell death], in NIH 3T3 Cells (PMID 28975372)
